alternapyrone B, alternapyrone C, alternapyrone D, alternapyrone A and 2 more biosynthetic gene cluster from Alternaria solani (MIBiG BGC0000012)

Organism: Alternaria solani (NCBI taxon 48100)
Biosynthetic class: PKS
Locus: AB120221.1
Annotation: completeness unknown, quality questionable.

Compounds
- alternapyrone B: C28H42O5, 458.3032 Da; SMILES CCC(C)C=C(C)CCCC(C=C(C)C=C(C)CC(C)C1=C(C(=C(C(=O)O1)C)O)C)C(=O)O; bioactivity: Antibiotic (antibacterial), Cytotoxicity; structure evidence: Other (heterologous expression) [doi:10.1021/acs.orglett.8b02617]; Other (UV) [doi:10.1021/acs.orglett.8b02617]; NMR [doi:10.1021/acs.orglett.8b02617]; database ids pubchem:139591184, npatlas:NPA023972
- alternapyrone C: C28H44O5, 460.3189 Da; SMILES CCC(CO)C=C(C)CCCC(CO)C=C(C)C=C(C)CC(C)C1=C(C(=C(C(=O)O1)C)O)C; structure evidence: Other (heterologous expression) [doi:10.1021/acs.orglett.8b02617]; Other (UV) [doi:10.1021/acs.orglett.8b02617]; NMR [doi:10.1021/acs.orglett.8b02617]; database ids pubchem:139591185, npatlas:NPA023973
- alternapyrone D: C28H44O7, 492.3087 Da; SMILES CCC(C)(CC(CCCC(C=C(C)C=C(C)CC(C)C1=C(C(=C(C(=O)O1)C)O)C)C(=O)O)CO)O; structure evidence: Other (heterologous expression) [doi:10.1021/acs.orglett.8b02617]; NMR [doi:10.1021/acs.orglett.8b02617]; database ids pubchem:139591186, npatlas:NPA023974
- alternapyrone A: C28H44O3, 428.3290 Da; SMILES CCC(C)/C=C(\\C)/CCCC(C)/C=C(\\C)/C=C(\\C)/CC(C)C1=C(C(=C(C(=O)O1)C)O)C; bioactivity: Antibiotic (antibacterial) (tested, not observed), Cytotoxicity; structure evidence: Other (heterologous expression) [doi:10.1021/acs.orglett.8b02617]; Other (HPLC-UV) [doi:10.1021/acs.orglett.8b02617]; NMR [doi:10.1021/acs.orglett.8b02617]; database ids pubchem:57467994, npatlas:NPA020320
- alternapyrone E: C28H40O7 , 488.2774 Da; SMILES C[C@H]1C(=C[C@](O1)(CCCC(C=C(C)C=C(C)CC(C)C2=C(C(=C(C(=O)O2)C)O)C)C(=O)O)CO)C; structure evidence: Other (heterologous expression) [doi:10.1021/acs.orglett.8b02617]; Other (HPLC-UV) [doi:10.1021/acs.orglett.8b02617]; NMR [doi:10.1021/acs.orglett.8b02617]; database ids pubchem:139591187, npatlas:NPA023975
- alternapyrone F: C28H40O8, 504.2723 Da; SMILES C[C@H]1C(=C[C@](O1)(CCCC(C=C(C)C=C(C)CC(C)C2=C(C(=C(C(=O)O2)C)O)C)C(=O)O)CO)CO; structure evidence: Other (heterologous expression) [doi:10.1021/acs.orglett.8b02617]; Other (HPLC-UV) [doi:10.1021/acs.orglett.8b02617]; NMR [doi:10.1021/acs.orglett.8b02617]; database ids pubchem:139591188, npatlas:NPA023976

Genes, in cluster order
- alt1 (BAD83680.1): cytochrome P-450. predicted role: biosynthetic, additional; domains p450
- alt2 (BAD83681.1): cytochrome P-450. predicted role: biosynthetic, additional; domains p450
- alt3 (BAD83682.1): cytochrome P-450. predicted role: biosynthetic, additional; domains p450
- alt4 (BAD83683.1): FAD/FMN-dependent oxygenase/oxidase. predicted role: biosynthetic, additional
- alt5 (BAD83684.1): PKSN polyketide synthase for alternapyrone biosynthesis. predicted role: biosynthetic; domain order PKS_KS(Iterative-KS) - PKS_AT - PKS_DH - cMT - PKS_ER - PKS_KR - PKS_PP

References: PMID 6436801, PMID 16356847, doi:10.1021/acs.orglett.8b02617